MNXR197218: reaction in the MetaNetX namespace

Reaction: tetrahydrocurcumin + NADP(+) = dihydrocurcumin + H(+) + NADPH
Mass and charge balanced.
Compounds:
- tetrahydrocurcumin (MNXM1094284; chebi:67263), C21H24O6, charge 0, SMILES COC1=C(O)C=CC(CCC(=O)CC(=O)CCC2=CC(OC)=C(O)C=C2)=C1
- NADP(+) (MNXM5; chebi:58349), C21H25N7O17P3, charge -3, SMILES NC(=O)C1=CC=C[N+]([C@@H]2O[C@H](COP(=O)([O-])OP(=O)([O-])OC[C@H]3O[C@@H](N4C=NC5=C4N=CN=C5N)[C@H](OP(=O)([O-])[O-])[C@@H]3O)[C@@H](O)[C@H]2O)=C1
- dihydrocurcumin (MNXM1371001; metacycM:CPD-13314), C21H22O6, charge 0, SMILES COC1=CC(CCC(=O)/C=C(O)/C=C/C2=CC(OC)=C(O)C=C2)=CC=C1O
- H(+) (MNXM1; mnx:PROTON), H, charge 1, SMILES [H+]
- NADPH (MNXM738702; chebi:57783), C21H26N7O17P3, charge -4, SMILES NC(=O)C1=CN([C@@H]2O[C@H](COP(=O)([O-])OP(=O)([O-])OC[C@H]3O[C@@H](N4C=NC5=C4N=CN=C5N)[C@H](OP(=O)([O-])[O-])[C@@H]3O)[C@@H](O)[C@H]2O)C=CC1

The same reaction in each source database:
- MetaCyc RXN0-6677: dihydrocurcumin + NADPH + H+ => tetrahydrocurcumin + NADP+
